MNXR160142: O-antigen transport (periplasm)

Reaction: O-antigen oligosaccharide (Synechococcus elongatus 7942) (MNXM1093457) [side 1] + H(+) (MNXM1) [side 2] + ADP (MNXM40333) [side 2] + phosphate (MNXM9) [side 2] = O-antigen oligosaccharide (Synechococcus elongatus 7942) (MNXM1093457) [side 2] + ATP (MNXM3) [side 2] + H2O (WATER) [side 2]
Mass and charge balanced. Transport between compartments.
Compounds:
- O-antigen oligosaccharide (Synechococcus elongatus 7942) (MNXM1093457; biggM:oanticy)
- H(+) (MNXM1; mnx:PROTON), H, charge 1, SMILES [H+]
- ADP (MNXM40333; chebi:456216), C10H12N5O10P2, charge -3, SMILES NC1=NC=NC2=C1N=CN2[C@@H]1O[C@H](COP(=O)([O-])OP(=O)([O-])[O-])[C@@H](O)[C@H]1O
- phosphate (MNXM9; chebi:43474), HO4P, charge -2, SMILES [H]OP(=O)([O-])[O-]
- ATP (MNXM3; chebi:30616), C10H12N5O13P3, charge -4, SMILES NC1=NC=NC2=C1N=CN2[C@@H]1O[C@H](COP(=O)([O-])OP(=O)([O-])OP(=O)([O-])[O-])[C@@H](O)[C@H]1O
- H2O (WATER; mnx:WATER), H2O, charge 0, SMILES [H]O[H]

The same reaction in each source database:
- BiGG OANTIabcpp (O-antigen transport (periplasm)): ADP C10H12N5O10P2 [cytosol] + H+ [cytosol] + Phosphate [cytosol] + O-antigen oligosaccharide (Synechococcus elongatus 7942) [periplasm] = ATP C10H12N5O13P3 [cytosol] + H2O H2O [cytosol] + O-antigen oligosaccharide (Synechococcus elongatus 7942) [cytosol]
